# ammonium
Type: small molecule
Organism: Homo sapiens
Identifier: CHEBI:28938

Curated causal relations that act on it:
1. AMPD1 (AMP deaminase 1) up-regulates the quantity of ammonium (small molecule) by chemical modification.
  Evidence (PMID 1631143; Homo sapiens, skeletal muscle): AMP deaminase (AMPD; EC 3.5.4.6) is encoded by a multigene family in mammals. The AMPD1 gene is expressed at high levels in skeletal muscle, where this enzyme is thought to play an important role in energy metabolism. AMP deaminase (AMPD; EC 3.5.4.6), an enzyme that catalyzes deamination of AMP to IMP, and the purine nucleotide cycle, of which AMPD is one component, play a central role in purine nucleotide interconversion in eukaryotic cells.
  Evidence (PMID 26321268; Homo sapiens): AMP deaminase (AMPD; EC 3.5.4.6) catalyzes hydrolysis of the amino group from the adenine ring of AMP resulting in production of inosine 5'-monophosphate (IMP) and ammonia.
2. AMPD2 (AMP deaminase 2) up-regulates the quantity of ammonium (small molecule) by chemical modification.
  Evidence (PMID 26321268; Homo sapiens): AMP deaminase (AMPD; EC 3.5.4.6) catalyzes hydrolysis of the amino group from the adenine ring of AMP resulting in production of inosine 5'-monophosphate (IMP) and ammonia.
3. AMPD3 (AMP deaminase 3) up-regulates the quantity of ammonium (small molecule) by chemical modification.
  Evidence (PMID 26321268; Homo sapiens): AMP deaminase (AMPD; EC 3.5.4.6) catalyzes hydrolysis of the amino group from the adenine ring of AMP resulting in production of inosine 5'-monophosphate (IMP) and ammonia.
4. GMPR (GMP reductase 1) up-regulates the quantity of ammonium (small molecule) by chemical modification.
  Evidence (PMID 33369428; Homo sapiens): The human GMPR enzyme maintains the intracellular balance between the adenine and guanine nucleotide pools. The chemical reaction of this enzyme proceeds by deamination and hydride transfer steps. In deamination, the thiol group of Cys186 reacts on C2 of 5GP to form an intermediate E-XMP. In the second step, nicotinamide moves adjacent to C2 of E-XMP to allow hydride ion transfer, resulting in the production of inosine-5′-monophosphate (IMP) (Figure S4).
5. GLUL (Glutamine synthetase) down-regulates the quantity of ammonium (small molecule) by chemical modification.
  Evidence (PMID 30158707; Homo sapiens): Glutamine synthetase, encoded by the gene GLUL, is an enzyme that converts glutamate and ammonia to glutamine. certain cell types express glutamine synthetase (GS; also called glutamate-ammonia ligase; GLUL), the enzyme capable of de novo glutamine production from glutamate and ammonia in an ATP and Mg2+/Mn2+ requiring reaction.